# PNLIPRP1, pancreatic lipase-related protein 1 (Macaca mulatta)

Lipid-related gene in the LIPID MAPS Proteome Database (LMP014644). Gene ID 700015.

Alternate names: pancreatic lipase-related protein 1;
Map Location: chromosome:9